MNXR206050: reaction in the MetaNetX namespace

Reaction: acetyl-CoA (MNXM1104266) + maltose = CoA (MNXM727276) + 1-O-acetylmaltose (MNXM730607)
Mass and charge balanced.
Compounds:
- acetyl-CoA (MNXM1104266; chebi:57288), C23H34N7O17P3S, charge -4, SMILES CC(=O)SCCNC(=O)CCNC(=O)[C@H](O)C(C)(C)COP(=O)([O-])OP(=O)([O-])OC[C@H]1O[C@@H](N2C=NC3=C2N=CN=C3N)[C@H](O)[C@@H]1OP(=O)([O-])[O-]
- maltose (named as in the source reaction)
- CoA (MNXM727276; chebi:57287), C21H32N7O16P3S, charge -4, SMILES CC(C)(COP(=O)([O-])OP(=O)([O-])OC[C@H]1O[C@@H](N2C=NC3=C2N=CN=C3N)[C@H](O)[C@@H]1OP(=O)([O-])[O-])[C@@H](O)C(=O)NCCC(=O)NCCS
- 1-O-acetylmaltose (MNXM730607; chebi:13714), C14H24O12, charge 0, SMILES CC(=O)OC1O[C@H](CO)[C@@H](O[C@H]2O[C@H](CO)[C@@H](O)[C@H](O)[C@H]2O)[C@H](O)[C@H]1O

The same reaction in each source database:
- VMH MALTATr: Acetyl-CoA + Maltose => Coenzyme A + Acetyl-maltose
